Cabotegravir Action Pathway (SMP0125914, PW127486)

Organism: Homo sapiens
Category: Metabolite Pathway / Drug Action

Summary:
Cabotegravir is an HIV-1 integrase inhibitor used for treatment and pre-exposure prophylaxis of HIV-1 infection. It is prescribed with the non-nucleoside reverse transcriptase inhibitor, rilpivirine. Cabotegravir is transported into the infected cell then transported into the nucleus via importin nuclear transporter. The viral RNA is injected into the cell then transcribed into viral DNA via reverse transcriptase. It is then transported into the nucleus where it is integrated into the host DNA. Cabotegravir inhibits HIV integrase which prevents the viral DNA from being integrated into the host DNA. This prevents viral replication and further progression of the virus. It is used in combination with reverse transcriptase inhibitors which further prevents viral replication and progression of the virus.

Proteins:
Solute carrier family 22 member 6 (SLC22A6, Q4U2R8); Importin subunit alpha-2 (KPNA2, P52292)

Genes in the diagram:
KPNB1

Compounds and other labels in the diagram:
Inhibition

References:
PMID 31175220, PMID 24144896, PMID 23845180, PMID 30811880, PMID 29126136, PMID 15644426, PMID 17502342, PMID 15914676, PMID 16188882, PMID 7754385, PMID 11735022, PMID 7615630, PMID 7627554, PMID 14702039